Pathway: fatty acid biosynthesis
Organism: Bartonella bacilliformis (strain ATCC 35685 / KC583 / Herrer 020/F12,63)

Class: Lipid metabolism

Member: Acyl carrier protein, gene acpP (BARBAKC583_0498), UniProt A1US60
  Location: Cytoplasm
  Function: Carrier of the growing fatty acid chain in fatty acid biosynthesis.
  Evidence for the pathway: by sequence model
Member: Beta-ketoacyl-[acyl-carrier-protein] synthase III, gene fabH (BARBAKC583_0638), UniProt A1USI9, EC 2.3.1.180
  malonyl-[ACP] + acetyl-CoA + H(+) = 3-oxobutanoyl-[ACP] + CO2 + CoA [RHEA:12080]
  Location: Cytoplasm
  Evidence for the pathway: by sequence model
